Ortholog: alkylated DNA repair protein alkB homolog 1
KEGG ortholog K10765
Symbol: ALKBH1
EC: 1.14.11.51, 4.2.99.18, 1.14.11.-

Functional classification
KEGG Orthology (KO) > Not Included in Pathway or Brite > Unclassified: metabolism > Enzymes with EC numbers
Enzymes > 1. Oxidoreductases > 1.14  Acting on paired donors, with incorporation or reduction of molecular oxygen > 1.14.11  With 2-oxoglutarate as one donor, and incorporation of one atom of oxygen into each donor > 1.14.11.51  DNA N6-methyladenine demethylase
Enzymes > 4. Lyases > 4.2  Carbon-oxygen lyases > 4.2.99  Other carbon-oxygen lyases > 4.2.99.18  DNA-(apurinic or apyrimidinic site) lyase

Genes in model organisms
Homo sapiens (human): ALKBH1
Mus musculus (house mouse): Alkbh1
Drosophila melanogaster (fruit fly): AlkB
Caenorhabditis elegans (nematode): alkb-1
Arabidopsis thaliana (thale cress): AT1G11780
Rattus norvegicus (rat): Alkbh1
Danio rerio (zebrafish): alkbh1
Oryza sativa japonica (Japanese rice): 4350536

Cross-references
GO: 0070579 0003906

References
Westbye MP et al. Human AlkB homolog 1 is a mitochondrial protein that demethylates 3-methylcytosine in DNA and RNA. J Biol Chem 283:25046-56 (2008) doi:10.1074/jbc.M803776200
Wu TP et al. DNA methylation on N(6)-adenine in mammalian embryonic stem cells. Nature 532:329-33 (2016) doi:10.1038/nature17640
